Adenosylcobalamin biosynthesis in Thermodesulfovibrio yellowstonii (strain ATCC 51303 / DSM 11347 / YP87)

Class: Cofactor biosynthesis

Member: Cobyric acid synthase, gene cobQ (THEYE_A1177), UniProt B5YL83
  Function: Catalyzes amidations at positions B, D, E, and G on adenosylcobyrinic A,C-diamide. NH(2) groups are provided by glutamine, and one molecule of ATP is hydrogenolyzed for each amidation.
  Evidence for the pathway: by sequence model

Sub-pathway: adenosylcobalamin from cob(II)yrinate a,c-diamide
Step 7 of 7: Adenosylcobinamide-GDP ribazoletransferase, gene cobS (THEYE_A1178), UniProt B5YL84, EC 2.7.8.26
  alpha-ribazole + adenosylcob(III)inamide-GDP = adenosylcob(III)alamin + GMP + H(+) [RHEA:16049]
  alpha-ribazole 5'-phosphate + adenosylcob(III)inamide-GDP = adenosylcob(III)alamin 5'-phosphate + GMP + H(+) [RHEA:23560]
  Cofactors: Mg(2+)
  Location: Cell inner membrane; Multi-pass membrane protein
  Function: Joins adenosylcobinamide-GDP and alpha-ribazole to generate adenosylcobalamin (Ado-cobalamin). Also synthesizes adenosylcobalamin 5'-phosphate from adenosylcobinamide-GDP and alpha-ribazole 5'-phosphate.
  Evidence for the pathway: by sequence model
